Regulon: fadR regulon
Species: Bacillus subtilis subsp. subtilis str. 168
Database: Abasy Atlas
Regulator gene: BSU28550, transcriptional regulator of fatty acids degradation [FadR-long-chain (C14-C20) acyl-CoAs]

Repressed targets (16):
- etfA (BSU28520), electron transfer flavoprotein subunit alpha: weak evidence
- fadR (BSU28550), fatty acid metabolism regulator protein: weak evidence
- etfB (BSU28530), electron transfer flavoprotein subunit beta: weak evidence
- fadE (BSU32820), acyl-CoA dehydrogenase: weak evidence
- acdA (BSU37170), acyl-CoA dehydrogenase: weak evidence
- fadB (BSU28540), enoyl-CoA hydratase: weak evidence
- fadA (BSU32830), acetyl-CoA C-acyltransferase: weak evidence
- fadG (BSU14071), hypothetical protein: weak evidence
- fadF (BSU37180), hypothetical protein: weak evidence
- rpoE (BSU37160), DNA-directed RNA polymerase subunit delta: weak evidence
- ykzU (BSU14072), hypothetical protein: weak evidence
- fadH (BSU14060), putative 2,4-dienoyl-CoA reductase: weak evidence
- lcfA (BSU28560), long-chain-fatty-acid--CoA ligase: weak evidence
- fadN (BSU32840), enoyl-CoA hydratase: weak evidence
- fadM (BSU32850), proline dehydrogenase 1: weak evidence
- lcfB (BSU10270), long-chain fatty-acid-CoA ligase (degradative): weak evidence
